Caption: DEGs and DAPs expression heatmap involved in plant defense related pathway involved in plant-pathogen interaction (PTI and ETI) and plant hormone signal transduction. Heatmap display showing transcription and proteomic changes in different sampling times. The color of the cells represents the normalized intensity of the corresponding transcripts or proteins according to the color scale (3 biological replicates for each sample unit)
Paper: Integrated proteomic and transcriptomic analyses reveal that the Rj4-mediated immunity network restricts soybean-rhizobia symbiosis. Jia-he Gao, et al. BMC Genomics. 2025;26(NA). PMC12576974, F8
Pathway figure: DEGs and DAPs expression heatmap involved in plant defense related pathway involved in plant-pathogen interaction (PTI and ETI) and plant hormone signal transduction
